Caption: Immunomodulatory Mechanisms of SCFAs in the Gut Environment. SCFAs, produced by microbial fermentation of dietary fiber, exert multifaceted effects on the intestinal immune system through three primary mechanisms: (1) activation of GPR41, GPR43, and GPR109A; (2) inhibition of HDACs, leading to epigenetic remodeling; and (3) regulation of cellular metabolism via the mTOR signaling pathway. SCFAs enhance epithelial barrier integrity by modulating NF-κB activity and promoting IL-22 secretion from ILC3s expressing GPR43. Butyrate and propionate suppress the production of proinflammatory cytokines (e.g., IL-6 and TNF-α) via HDAC inhibition and facilitate the differentiation of regulatory Tregs by inducing FOXP3 expression and upregulating the anti-inflammatory cytokines IL-10 and TGF-β. In addition, SCFAs promote B-cell differentiation and enhance mucosal IgA production. They also modulate the phenotype of antigen-presenting cells, supporting immune tolerance and limiting excessive activation of Th1 and Th17 responses
Paper: Immunomodulatory role of gut microbial metabolites: mechanistic insights and therapeutic frontiers. Li Zeng, et al. Front Microbiol. 2025;16(NA). PMC12484209, F2
Pathway figure: Immunomodulatory Mechanisms of SCFAs in the Gut Environment
